FRK
Organism: Homo sapiens
Identifier: P42685
Protein name: Tyrosine-protein kinase FRK

Regulation collected from pathway and interaction resources:
Signalling regulators without a cited paper, each acts on FRK: CSK, FRK [iPTMnet]
Signalling regulators without a cited paper, each inhibits FRK: GNAI1, GNAI2, GNAI3, GNAO1, GNAZ, RGS1 [Wang]
Signalling regulators without a cited paper, each activates FRK: GNB1, GNG2 [Wang]; STYK1 [PhosphoNetworks, Wang]
AR (Androgen receptor) regulates transcription of FRK [HTRIdb; PMID 20610535]
CTNNB1 (Catenin beta-1) induces transcription of FRK [TFactS; PMID 16132617]
Small molecules without a cited paper, each acts on FRK: 11167602, 123631, 176870, 25141092, 3062316, 5291 [CancerDrugsDB]
Binding partners, no direction known: BNIP2 [HuRI, InnateDB, IntAct; PMID 25416956, 21516116, 31515488, 32296183]

Intercellular roles and location: intracellular, receptor
NetPath pathways: Epidermal growth factor receptor (EGFR)